GINsim logical model, repository sybila/biodivine-boolean-models: source.ginsim (part 3 of 3)

Publication: PMID 23860253

Nodes starting with "i_" are input nodes and serve to compute stable states.
Nodes starting with "f_" are fixed values and should be reduced as they are not important in a first time for the stable states computation.

##########
Quality check:

- If there is no input except LCK, it auto-phosphorylates uniquely on Y394: pY394LCK becomes active.

- LCK phosphorylated on any site is stable, even if Y394 always gets auto-phosphorylated.

- If CSK is active and then turned off (LCK on, no negative effect on pY505LCK), there are two stable states where pY505LCK is on and off in the same simulation, depending on whether CSK had time or not to have an effect on pY505LCK before its de-activation.

##########
Observations

- LCK/PTPN6/ERK1 feedbacks: the only way to have multistability compatible with an incoherent feedforward loop is by rendering activated PTPN6 insensitive to the consequence of LCK inactivation (add a positive feedback loop on PTPN6).

- At resting steady state, if the simulation starts with non-null Calcium_cyt, it stays because mitochondria is set to 1. Mitochondria should be depending on the cytoskeleton remodelling in one way or another to avoid that. And so should be INF2.

##########
Open questions

- Merge TCRalphabeta and pTCR? This will create additional cycles (thus multistability) in the proximal signalling module with PTPN22, LCKactivity,...

- Need to read and include Davidson, D., Zhong, M. C., Pandolfi, P. P., Bolland, S., Xavier, R. J., Seed, B., Li, X., Gu, H. and Veillette, A. (2016) ‘The Csk-Associated Adaptor PAG Inhibits Effector T Cell Activation in Cooperation with Phosphatase PTPN22 and Dok Adaptors’, Cell Reports, 17(10), pp. 2776–2788. doi: 10.1016/j.celrep.2016.11.035. Especially, check when/how is PTPN22 active on relatively to LCK and LIME1.

##########
LCK module

Answered questions:
* Is it possible to have pS59 phosphorylation without prior pY394 ? Yes.
* Does pS59 on SH2 domain of LCK disrupt binding of:
- PTPN6? Yes, see PMID:12577055.
- PTPN22? Unknown.
- PTPRC? Unknown.
* In a LCK/LIME1/CSK complex, can other phosphatases act on LCK? 
- CSK and LCK bind LIME1 through their SH2 domains (PMID:23931554). 
- PTPN22 binds CSK on its SH3 domain (PMID:23931554). So, a priori, yes? But this hypothesis conpletely dirsupts the model!
- PTPN6 binds LCK on its SH2 domain (PMID:23931554) (and is disrupted by S59 phosphorylation). So, no, PTPN6 binding would be prevented by in-place LIME1 binding.
- PTPRC binds the SH2 domain of LCK (PMID:23931554) (and is physically excluded from micro-clusters formed after TCR triggering (PMID:23931554)). So, no.

##########
CD28 co-stimulation

If no co-stimulation, PP2A is still active because still bound to CD28.
Does PP2A have an effect on ZAP70?
If yes, how is it possible that NFAT (and DGKA) becomes active if the signal is stopped at ZAP70 activation step?

##########
Calcium module

Following TCR engagement:
- Calcium influx happens whithin seconds (PMID:23860253)
- Cytoskeleton needs elevated calcium for actin rearrangements (PMID:23860253) and vice-versa.

See calcium module sub-model.

##########
Apoptosis

APAF1 is an input. How do we decide when it becomes activated?
Same question for BBC3.

- IDO_DC: level 1 if CTLA4; otherwise 0
   inputs: CTLA4 (activates)
- ICOS: level 1 if i_ICOSLG; otherwise 0
   inputs: i_ICOSLG (activates)
- CD6: level 1 if i_ALCAM and ZAP70; otherwise 0
   inputs: ZAP70 (activates), i_ALCAM (activates)
- PDCD1: level 1 if i_CD274 or i_PDCD1LG2; otherwise 0
   inputs: i_PDCD1LG2 (activates), i_CD274 (activates)
- BTLA: level 1 if i_TNFRSF14 and f_Th1; otherwise 0
   inputs: f_Th1 (activates), i_TNFRSF14 (activates)
- TIM3: level 1 if i_LGALS9 and not f_BAT3 and f_Th1; otherwise 0
   inputs: i_LGALS9 (activates), f_Th1 (activates), f_BAT3 (inhibits)
- OX40: level 1 if i_OX40L; otherwise 0
   inputs: i_OX40L (activates)
- PKA: level 1 if i_cAMP; otherwise 0
   inputs: i_cAMP (activates)
- CD4: level 1 if i_pMHCII_binding; otherwise 0
   inputs: i_pMHCII_binding (activates)
- MAP2K6: level 1 if MAP3K3 or MAP3K7; otherwise 0
   inputs: MAP3K3 (activates), MAP3K7 (activates)
- DUSP5: otherwise 0
   inputs: f_ROS (inhibits)
- INF2: level 1 if RAC1 or CDC42; otherwise 0
   inputs: RAC1 (activates), CDC42 (activates)
- LCK: level 1 if f_MAL or (f_MAL and INF2) or (f_UNC119 and f_RAB11A); otherwise 0
   inputs: f_MAL (activates), f_UNC119 (activates), INF2 (activates), f_RAB11A (activates)
- pY505LCK: level 1 if (LCK and CSK and (not PTPRC or (PTPRC and LIME1))) or (LCK and pY505LCK and (not PTPRC or (PTPRC and LIME1))); otherwise 0
   inputs: LCK (activates), CSK (activates), LIME1 (activates), PTPRC (inhibits), pY505LCK (activates)
- pY394LCK: level 1 if LCK and (pY394LCK or not pY394LCK) and ((pS59LCK and PTPN6) or (pS59LCK and not PTPN6) or (not pS59LCK and not PTPN6)) and (not PTPRC or (PTPRC and LIME1)) and not PTPN22; otherwise 0
   inputs: PTPN22 (inhibits), LCK (activates), pY394LCK (activates), pS59LCK (activates), LIME1 (activates), PTPRC (inhibits), PTPN6 (inhibits)
- pS59LCK: level 1 if (LCK and MAPK1) or (LCK and MAPK3) or (LCK and pS59LCK); otherwise 0
   inputs: MAPK1 (activates), LCK (activates), pS59LCK (activates), MAPK3 (activates)
- LCK_activity: level 1 if (CD4 or CD28) and pY394LCK and (not pY505LCK or (pY505LCK and LIME1)); otherwise 0
   inputs: pY394LCK (activates), LIME1 (activates), CBL (inhibits), CD4 (activates), CD28 (activates), FYN (activates), pY505LCK (inhibits)
- CSK: level 1 if PAG1 or LIME1 or PKA; otherwise 0
   inputs: PAG1 (activates), PKA (activates), LIME1 (activates)
- PAG1: level 1 if not TCRalphabeta; otherwise 0
   inputs: TCRalphabeta (inhibits), FYN (activates)
- LIME1: level 1 if CD4; otherwise 0
   inputs: CD4 (activates)
- PTPN6: level 1 if (i_CD5 or PDCD1 or BTLA) and LCK_activity; otherwise 0
   inputs: BTLA (activates), LCK_activity (activates), PDCD1 (activates), i_CD5 (activates)
- PTPN22: level 1 if CSK and not LIME1; otherwise 0
   inputs: CSK (activates), LIME1 (inhibits)
- PTPRC: level 1 if not TCRalphabeta; otherwise 0
   inputs: TCRalphabeta (inhibits)
- PTPN11: level 1 if CTLA4 or PDCD1 or BTLA; otherwise 0
   inputs: BTLA (activates), CTLA4 (activates), PDCD1 (activates), GAB2 (activates)
- PP2A: level 1 if not CD28 or CTLA4; otherwise 0
   inputs: CTLA4 (activates), CD28 (inhibits)
- CBL: level 1 if i_CD5 and GRB2 and FYN; otherwise 0
   inputs: GRB2 (activates), i_CD5 (activates), FYN (activates)
- CBLB: level 1 if not CD28 or i_CD5; otherwise 0
   inputs: i_CD5 (activates), CD28 (inhibits)
- INPP5D: otherwise 0
   inputs: LAT (activates)
- FYN: level 1 if LCK_activity; otherwise 0
   inputs: f_UNC119 (activates), PTPN22 (inhibits), LCK_activity (activates), CSK (inhibits), LIME1 (activates)
- ZAP70: level 1 if pTCR and LCK_activity and not PTPN6 and not PTPN11 and not PTPN22 and not CBL and not PP2A and not INPP5D; otherwise 0
   inputs: PTPN22 (inhibits), LCK_activity (activates), PTPN11 (inhibits), CBL (inhibits), pTCR (activates), PTPN6 (inhibits), INPP5D (inhibits), ABL1 (activates), PP2A (inhibits)
- LAT: level 1 if (LCK_activity or ZAP70 or ITK) and not f_PTPRJ and not PTPN11 and not CBL; otherwise 0
   inputs: ZAP70 (activates), GRAP (inhibits), LCK_activity (activates), PTPN11 (inhibits), f_PTPRJ (inhibits), CBL (inhibits), ITK (activates), ABL1 (activates)
- GRB2: level 1 if LAT or CD28; otherwise 0
   inputs: CD28 (activates), LAT (activates)
- SOS: level 1 if GRB2; otherwise 0
   inputs: GRB2 (activates)
- GAB2: level 1 if ZAP70 and (GRB2 or GRAP2); otherwise 0
   inputs: ZAP70 (activates), GRB2 (activates), GRAP2 (activates)
- GRAP2: level 1 if (LAT and PLCG1_binding and GRAP2) or CD28; otherwise 0
   inputs: PLCG1_binding (activates), CD28 (activates), GRAP2 (activates), LAT (activates)
- GRAP: level 1 if LAT; otherwise 0
   inputs: LAT (activates)
- LCP2: level 1 if (GRAP2 or PLCG1_binding or CD6) and ZAP70; otherwise 0
   inputs: PLCG1_binding (activates), ZAP70 (activates), CD6 (activates), GRAP2 (activates), MAP4K1 (inhibits)
- ITK: level 1 if PIP3 and (LCP2 or CD28) and LCK_activity; otherwise 0
   inputs: LCK_activity (activates), PIP3 (activates), CD28 (activates), LCP2 (activates)
- SHB: level 1 if LCP2; otherwise 0
   inputs: LCP2 (activates)
- TXK: level 1 if LCP2 and FYN; otherwise 0
   inputs: FYN (activates), LCP2 (activates)
- MAP4K1: level 1 if LCP2 or ZAP70 or LCK_activity; otherwise 0
   inputs: ZAP70 (activates), LCK_activity (activates), LCP2 (activates)
- MAP4K3: level 1 if LCP2; otherwise 0
   inputs: LCP2 (activates)
- PLCG1_binding: level 1 if GRAP2 and LCP2; otherwise 0
   inputs: GRAP2 (activates), ABL1 (activates), LCP2 (activates)
- PTEN: level 1 if FOXO1 and CREBBP; otherwise 0
   inputs: FOXO1 (activates), CREBBP (activates)
- PI3K: level 2 if LCP2 and (CD28 or CTLA4 or ICOS) and TXK and not (CBLB or CBL); level 1 if LCP2 and not (CD28 or CTLA4 or ICOS) and TXK and not (CBLB or CBL); otherwise 0
   inputs: ICOS (activates), CTLA4 (activates), CBLB (inhibits), CBL (inhibits), TXK (activates), CD28 (activates), LCP2 (activates)
- PIP2: level 1 if PTEN and PIP3; level 1 if PIP2 and not (PLCG1 and IP3 and DAG and not PI3K) and not (PI3K and PIP3 and not PLCG1); otherwise 0
   inputs: DAG (inhibits), IP3 (inhibits), PLCG1 (inhibits), PIP3 (dual effect), PI3K (regulates), PTEN (activates), PIP2 (activates)
- IP3: level 1 if (PLCG1 and PIP2) or IP3; otherwise 0
   inputs: IP3 (activates), PLCG1 (activates), PIP2 (activates)
- DAG: level 1 if (PLCG1 and PIP2) or DAG; otherwise 0
   inputs: DAG (activates), DGKA (inhibits), PLCG1 (activates), PIP2 (activates)
- PIP3: level 1 if ((not PIP3 and PIP2) or PIP3) and ((not PTEN and PI3K:1) or PI3K:2) and not INPP5D; level 1 if PIP3 and not PI3K and not PTEN and not INPP5D; otherwise 0
   inputs: PIP3 (activates), INPP5D (inhibits), PI3K (regulates), PTEN (inhibits), PIP2 (activates)
- PDPK1: level 1 if PIP3; otherwise 0
   inputs: PIP3 (activates)
- AKT1: level 1 if PDPK1 and mTORC2 and not PP2A and f_PRKDC; otherwise 0
   inputs: mTORC2 (activates), f_PRKDC (activates), CTLA4 (regulates), PDPK1 (activates), PP2A (inhibits)
- FOXO1: level 1 if not AKT1 and not f_14_3_3; otherwise 0
   inputs: AKT1 (inhibits), 14-3-3 (inhibits)
- GSK3A: level 1 if not AKT1; otherwise 0
   inputs: AKT1 (inhibits)
- GSK3B: level 1 if not AKT1 and not RPS6KA1; otherwise 0
   inputs: AKT1 (inhibits), RPS6KA1 (inhibits)
- TP53: level 1 if not f_MDM2 or p38; otherwise 0
   inputs: p38 (activates), f_MDM2 (inhibits)
- CDKN1A: level 1 if not AKT1 and TP53; otherwise 0
   inputs: TP53 (activates), AKT1 (inhibits)
- CDKN1B: level 1 if FOXO1 and f_SMAD3 and not AKT1 and not RPS6KA1; otherwise 0
   inputs: FOXO1 (activates), AKT1 (inhibits), f_SMAD3 (activates), RPS6KA1 (inhibits)
- Quiescence: level 1 if FOXO1 and (CDKN1B or CDKN1A); otherwise 0
   inputs: FOXO1 (activates), CDKN1B (activates), CDKN1A (activates)
- PCNA: level 1 if not CDKN1A; otherwise 0
   inputs: CDKN1A (inhibits)
- CTNNB1: level 1 if not GSK3B and not f_Axin1; otherwise 0
   inputs: f_Axin1 (inhibits), GSK3B (inhibits)
- CCND1: level 1 if CTNNB1; otherwise 0
   inputs: CTNNB1 (activates)
- MYC: level 1 if RPS6KA5 and CTNNB1; otherwise 0
   inputs: CTNNB1 (activates), RPS6KA5 (activates)
- Proliferation: level 1 if IL2 and MYC and PCNA and CCND1; otherwise 0
   inputs: MYC (activates), CCND1 (activates), IL2 (activates), PCNA (activates)
- PRKCQ: level 1 if not CBL and DAG and MAP4K3 and LCK_activity and PDPK1; otherwise 0
   inputs: DAG (activates), LCK_activity (activates), CBL (inhibits), PDPK1 (activates), MAP4K3 (activates)
- CARD11: level 1 if FYB and (MAP4K1 or PRKCQ) and not CBLB; otherwise 0
   inputs: FYB (activates), PRKCQ (activates), CBLB (inhibits), MAP4K1 (activates), CAMK2G (regulates)
- BCL10: level 1 if CARD11 and CAMK2G; otherwise 0
   inputs: CARD11 (activates), CAMK2G (activates)
- MALT1: level 1 if BCL10; otherwise 0
   inputs: BCL10 (activates)
- MAP3K7: level 1 if PRKCQ; otherwise 0
   inputs: PRKCQ (activates)
- MAP3K3: level 1 if HRAS; otherwise 0
   inputs: HRAS (activates)
- CHUK: level 1 if MAP3K7 or MAP3K3; otherwise 0
   inputs: MAP3K3 (activates), MAP3K7 (activates)
- IKBKG: level 1 if CARD11 and MALT1; otherwise 0
   inputs: CARD11 (activates), MALT1 (activates)
- IKBKB: level 1 if MAP3K7 or MAP3K3; otherwise 0
   inputs: MAP3K3 (activates), MAP3K7 (activates)
- NFKBIA: level 1 if not (CHUK and IKBKB and IKBKG); otherwise 0
   inputs: IKBKB (inhibits), CHUK (inhibits), IKBKG (inhibits)
- NF_KB: level 1 if not NFKBIA; otherwise 0
   inputs: NFKBIA (inhibits)
- CREBBP: level 1 if not NF_KB; otherwise 0
   inputs: NF_KB (inhibits)
- FOXP3: level 1 if CREB1 and CREBBP and NFAT_nuc and NF_KB and f_SMAD3 and FOXO1; otherwise 0
   inputs: CREB1 (activates), FOXO1 (activates), NFAT_nuc (activates), CREBBP (activates), f_SMAD3 (activates), NF_KB (activates)
- CTLA4_out: level 1 if FOXP3; otherwise 0
   inputs: FOXP3 (activates)
- Treg: level 1 if FOXP3; otherwise 0
   inputs: FOXP3 (activates)
- BAD: level 1 if not RPS6KA1 and not AKT1; otherwise 0
   inputs: AKT1 (inhibits), RPS6KA1 (inhibits)
- BCL2L1: level 1 if NF_KB and not BAD and not f_BBC3; otherwise 0
   inputs: BAD (inhibits), f_BBC3 (inhibits), PDCD1 (regulates), NF_KB (activates)
- VDAC1: level 1 if not BCL2L1; otherwise 0
   inputs: BCL2L1 (inhibits)
- CYCS: level 1 if VDAC1; otherwise 0
   inputs: VDAC1 (activates)
- Caspase9: level 1 if CYCS and f_APAF1; otherwise 0
   inputs: CYCS (activates), f_APAF1 (activates)
- Survival: level 1 if IL2 and BCL2L1 and not Caspase9; otherwise 0
   inputs: Caspase9 (inhibits), BCL2L1 (activates), IL2 (activates)
- Apoptosis: level 1 if Caspase9 or TIM3; otherwise 0
   inputs: Caspase9 (activates), TIM3 (activates)
- RPTOR: level 1 if not RPS6KA1; otherwise 0
   inputs: RPS6KA1 (inhibits)
- GYS1: level 1 if not GSK3A and not GSK3B; otherwise 0
   inputs: GSK3A (inhibits), GSK3B (inhibits)
- Glycogenesis: level 1 if GYS1 and f_Glucose; otherwise 0
   inputs: f_Glucose (activates), GYS1 (activates)
- mTORC2: level 1 if f_MTOR and f_MLST8 and f_RICTOR and not f_DEPTOR and not RPS6KB1; otherwise 0
   inputs: f_MLST8 (activates), f_RICTOR (activates), f_DEPTOR (inhibits), f_MTOR (activates), RPS6KB1 (inhibits)
- mTORC1: level 1 if RHEB and f_MTOR and f_MLST8 and RPTOR and not f_DEPTOR; otherwise 0
   inputs: f_MLST8 (activates), f_DEPTOR (inhibits), RPTOR (activates), RHEB (activates), f_MTOR (activates)
- RPS6KA1: level 1 if PDPK1 and (MAPK1 or MAPK3); otherwise 0
   inputs: MAPK1 (activates), MAPK3 (activates), PDPK1 (activates)
- RPS6KB1: level 1 if mTORC1; otherwise 0
   inputs: mTORC1 (activates)
- TSC1_TSC2: level 1 if not AKT1 and not RPS6KA1; otherwise 0
   inputs: AKT1 (inhibits), RPS6KA1 (inhibits)
- RHEB: level 1 if not TSC1_TSC2; otherwise 0
   inputs: TSC1_TSC2 (inhibits)
- Growth: level 1 if mTORC1; otherwise 0
   inputs: mTORC1 (activates)
- Triglyceride_synthesis: level 1 if f_Glucose; otherwise 0
   inputs: f_Glucose (activates)
- Protein_synthesis: level 1 if RPS6KB1 and f_Glucose; otherwise 0
   inputs: f_Glucose (activates), RPS6KB1 (activates)
- NCK1: level 1 if VAV1 and LCP2; otherwise 0
   inputs: VAV1 (activates), LCP2 (activates)
- CDC42: level 1 if VAV1; otherwise 0
   inputs: VAV1 (activates)
- WAS: level 1 if CDC42 and PIP2 and NCK1; otherwise 0
   inputs: NCK1 (activates), CDC42 (activates), PIP2 (activates)
- RAC1: level 1 if VAV1; otherwise 0
   inputs: VAV1 (activates)
- WAVE_cplx: level 1 if f_CYFIP1 and (f_NCKAP1 or f_NCKAP1L) and (f_ABI1 or f_ABI2) and f_WASF2 and f_BRK1 and RAC1 and f_BAIAP2 and PIP3 and ABL1; otherwise 0
   inputs: RAC1 (activates), f_NCKAP1 (activates), f_ABI1 (activates), f_BRK1 (activates), f_ABI2 (activates), f_WASF2 (activates), PIP3 (activates), f_NCKAP1L (activates), f_BAIAP2 (activates), ABL1 (activates), f_CYFIP1 (activates)
- ARP2_3: level 1 if (WAVE_cplx or WAS) and f_ACTR2 and f_ACTR3; otherwise 0
   inputs: f_ACTR2 (activates), WAS (activates), f_ACTR3 (activates), WAVE_cplx (activates)
- PAK1: level 1 if RAC1 or CDC42; otherwise 0
   inputs: RAC1 (activates), CDC42 (activates)
- LIMK1: level 1 if PAK1 or ROCK1; otherwise 0
   inputs: PAK1 (activates), ROCK1 (activates)
- CFL1: level 1 if not LIMK1; otherwise 0
   inputs: LIMK1 (inhibits)
   PMID 20969869
- HCLS1: level 1 if ABL1 and Actin_polymerisation; otherwise 0
   inputs: Actin_polymerisation (activates), ABL1 (activates)
- VAV1: level 1 if PIP3 and (CD6 or LCP2 or HCLS1 or SH3BP2) and (ZAP70 or ITK) and not PTPN22 and not CBL and not CBLB; otherwise 0
   inputs: ZAP70 (activates), PTPN22 (inhibits), HCLS1 (activates), SH3BP2 (activates), CBLB (inhibits), CBL (inhibits), CD6 (activates), PIP3 (activates), ITK (activates), LCP2 (activates)
- SH3BP2: level 1 if LAT and ZAP70 and not PTPN6; otherwise 0
   inputs: ZAP70 (activates), PTPN6 (inhibits), LAT (activates)
- ABL1: level 1 if (LCK_activity or FYN) and not f_PRDX1; otherwise 0
   inputs: LCK_activity (activates), f_PRDX1 (inhibits), FYN (activates), ABL1 (activates), PIP2 (regulates)
- Actin_polymerisation: level 1 if (ARP2_3 and HCLS1 and not CFL1) or (ARP2_3 and HCLS1 and CFL1) or (ARP2_3 and not CFL1 and not HCLS1); otherwise 0
   inputs: ARP2_3 (activates), HCLS1 (activates), CFL1 (inhibits)
- RHOA: level 1 if VAV1; otherwise 0
   inputs: VAV1 (activates)
- ROCK1: level 1 if RHOA; otherwise 0
   inputs: RHOA (activates)
- MLCP: level 1 if not ROCK1; otherwise 0
   inputs: ROCK1 (inhibits)
- Actin_contraction_migration: level 1 if not MLCP and Actin_polymerisation; otherwise 0
   inputs: Actin_polymerisation (activates), MLCP (inhibits)
- FYB: level 1 if LCP2; otherwise 0
   inputs: LCP2 (activates)
- Adhesion_Integrin: level 1 if FYB; otherwise 0
   inputs: FYB (activates)
- IP3R1: level 1 if IP3; otherwise 0
   inputs: IP3 (activates)
- Calcium_ER: level 1 if (SERCA and not IP3R1) or (Calcium_ER and not IP3R1); otherwise 0
   inputs: SERCA (activates), IP3R1 (inhibits), Calcium_ER (activates)
- Calcium_cyt: level 2 if (ORAI1 and (not SERCA or not PMCA)) or (Calcium_cyt:2 and not PMCA); level 1 if Calcium_cyt:1 and not SERCA and not PMCA and not ((ORAI1 and (not SERCA or not PMCA)) or (Calcium_cyt:2 and not PMCA)); level 1 if (IP3R1 or ORAI1) and not PMCA and not ((ORAI1 and (not SERCA or not PMCA)) or (Calcium_cyt:2 and not PMCA)); level 0 if Calcium_cyt:1 and SERCA and not IP3R1 and not ORAI1 and PMCA; otherwise 0
   inputs: Calcium_cyt (regulates), SERCA (inhibits), ORAI1 (activates), PMCA (inhibits), IP3R1 (activates)
- SERCA: level 1 if Calcium_cyt and not Calcium_ER; otherwise 0
   inputs: Calcium_cyt (activates), Calcium_ER (inhibits)
- STIM1: level 1 if not Calcium_ER; otherwise 0
   inputs: Calcium_ER (inhibits)
- ORAI1: level 1 if WAVE_cplx and ((STIM1 and not Calcium_cyt:2) or (STIM1 and Calcium_cyt:2 and Mitochondria)) and not f_ROS and f_CRACR2A; otherwise 0
   inputs: Calcium_cyt (inhibits), f_CRACR2A (activates), Mitochondria (activates), f_ROS (inhibits), STIM1 (activates), WAVE_cplx (activates)
- PMCA: level 1 if Calcium_cyt:1 and not Mitochondria; otherwise 0
   inputs: Calcium_cyt (activates), Mitochondria (inhibits)
- Mitochondria: level 1 if Calcium_cyt and ZAP70; otherwise 0
   inputs: ZAP70 (activates), Calcium_cyt (activates)
- Calmodulin: level 1 if Calcium_cyt:2; otherwise 0
   inputs: Calcium_cyt (activates)
- Calcineurin: level 1 if Calmodulin and not f_RCAN1 and not f_CABIN1; otherwise 0
   inputs: Calmodulin (activates), f_AKAP5 (inhibits), f_RCAN1 (inhibits), f_CABIN1 (inhibits)
- CAMK4: level 1 if Calmodulin; otherwise 0
   inputs: Calmodulin (activates)
- CAMK2G: level 1 if Calmodulin or CAMK2G; otherwise 0
   inputs: Calmodulin (activates), CAMK2G (activates)
- NFAT_nuc: level 1 if Calcineurin and not GSK3B; otherwise 0
   inputs: Calcineurin (activates), GSK3B (inhibits)
- PDCD1_out: level 1 if NFAT_nuc; otherwise 0
   inputs: NFAT_nuc (activates)
- DGKA: level 1 if NFAT_nuc and FOXO1; otherwise 0
   inputs: FOXO1 (activates), NFAT_nuc (activates)
- Anergy: level 1 if NFAT_nuc and DGKA and not FOS and not JUN; otherwise 0
   inputs: FOS (inhibits), JUN (inhibits), DGKA (activates), NFAT_nuc (activates)
- RASGRP1: level 1 if DAG and Calcium_cyt; otherwise 0
   inputs: Calcium_cyt (activates), DAG (activates)
- HRAS: level 1 if SOS and RASGRP1; otherwise 0
   inputs: SOS (activates), RASGRP1 (activates)
- RAF1: level 1 if HRAS and not CTLA4; otherwise 0
   inputs: CTLA4 (inhibits), HRAS (activates)
- MAP2K1: level 1 if RAF1; otherwise 0
   inputs: RAF1 (activates)
- MAPK3: level 1 if MAP2K1 and not DUSP1 and not DUSP5 and not f_DUSP6 and not f_DUSP4 and not f_DUSP22; otherwise 0
   inputs: DUSP5 (inhibits), f_DUSP6 (inhibits), DUSP1 (inhibits), f_DUSP22 (inhibits), f_DUSP4 (inhibits), MAP2K1 (activates)
- MAPK1: level 1 if MAP2K1 and not DUSP1 and not DUSP5 and not f_DUSP6 and not f_DUSP4 and not f_DUSP22; otherwise 0
   inputs: DUSP5 (inhibits), f_DUSP6 (inhibits), DUSP1 (inhibits), f_DUSP22 (inhibits), f_DUSP4 (inhibits), MAP2K1 (activates), MAP4K1 (inhibits)
- ELK1: level 1 if MAPK1 or MAPK3 or JNK or p38; otherwise 0
   inputs: MAPK1 (activates), p38 (activates), MAPK3 (activates), JNK (activates)
- FOS: level 1 if ELK1 and CREB1; otherwise 0
   inputs: CREB1 (activates), CREBBP (activates), ELK1 (activates)
- MAP3K1: level 1 if HRAS and (CDC42 or RAC1 or MAP4K1); otherwise 0
   inputs: RAC1 (activates), CDC42 (activates), HRAS (activates), MAP4K1 (activates)
- MAP3K11: level 1 if MAP4K1; otherwise 0
   inputs: MAP4K1 (activates)
- MAP2K4: level 1 if PAK1 and (MAP3K1 or MAP3K3 or MAP3K7); otherwise 0
   inputs: PAK1 (activates), MAP3K1 (activates), MAP3K3 (activates), MAP3K7 (activates)
- MAP2K7: level 1 if PAK1 and (MAP3K1 or MAP3K3 or MAP3K7); otherwise 0
   inputs: PAK1 (activates), MAP3K1 (activates), MAP3K3 (activates), MAP3K7 (activates)
- JNK: level 1 if (MAP2K4 or MAP2K7) and not DUSP1 and not f_DUSP2; otherwise 0
   inputs: MAP2K7 (activates), DUSP1 (inhibits), f_DUSP2 (inhibits), MAP2K4 (activates)
- JUN: level 1 if JNK and not GSK3B; otherwise 0
   inputs: JNK (activates), GSK3B (inhibits)
- GADD45A: level 1 if TP53; otherwise 0
   inputs: TP53 (activates)
- ATF2: level 1 if JNK and p38; otherwise 0
   inputs: p38 (activates), JNK (activates)
- p38: level 1 if ((ZAP70 and not GADD45A) or MAP2K6) and not DUSP1 and not f_DUSP10; otherwise 0
   inputs: ZAP70 (activates), MAP2K6 (activates), f_DUSP10 (inhibits), DUSP1 (inhibits), GADD45A (inhibits)
- RPS6KA4: level 1 if MAPK1 or MAPK3 or p38; otherwise 0
   inputs: MAPK1 (activates), p38 (activates), MAPK3 (activates)
- RPS6KA5: level 1 if MAPK1 or MAPK3 or p38; otherwise 0
   inputs: MAPK1 (activates), p38 (activates), MAPK3 (activates)
- CREB1: level 1 if (CAMK4 and (RPS6KA4 or RPS6KA5) and PRKCQ) or PKA; otherwise 0
   inputs: PKA (activates), PRKCQ (activates), RPS6KA5 (activates), CAMK4 (activates), RPS6KA4 (activates)
- DUSP1: level 1 if CREBBP and CREB1; otherwise 0
   inputs: CREB1 (activates), CREBBP (activates), f_ROS (inhibits)
- IL2: level 1 if NFAT_nuc and FOS and JUN and NF_KB; otherwise 0
   inputs: FOS (activates), JUN (activates), NFAT_nuc (activates), NF_KB (activates)
- Differentiation: level 1 if IL2; otherwise 0
   inputs: IL2 (activates)
- Th2: otherwise 0
   inputs: PDCD1 (inhibits)
- PLCG1: level 1 if PLCG1_binding and (ITK or TXK or ZAP70) and not (CBLB or CBL); otherwise 0
   inputs: PLCG1_binding (activates), ZAP70 (activates), CBLB (inhibits), CBL (inhibits), TXK (activates), ITK (activates)